One subsystem of OptFlux repository model iCyp752, a genome-scale metabolic model of an organism that the file does not name: 9 reactions and 8 genes.
The model file names no subsystems; reactions are grouped by the subsystem or pathway that their identifiers have in BiGG, VMH, KEGG or MetaCyc, so a group may be only a fragment of its pathway.

reaction | equation | compartment | EC | gene rule | PMID
2,3,4,5-Tetrahydrodipicolinate:NAD+ oxidoreductase | NADH + H+ + Dihydrodipicolinate → NAD + tetrahydrodipicolinate | cytosol | 1.3.1.26 | PCC8801_1680 | -
LL-2,6-diaminoheptanedioate:2-oxoglutarate aminotransferase | 2-Oxoglutarate + LL-2,6-Diaminopimelate ⇌ L-Glutamate + H2O + H+ + tetrahydrodipicolinate | cytosol | 2.6.1.83 | PCC8801_0494 | -
2,3,4,5-Tetrahydrodipicolinate:NADP+ oxidoreductase | H+ + NADPH + Dihydrodipicolinate → NADP + tetrahydrodipicolinate | cytosol | 1.3.1.26 | PCC8801_1680 | -
2-Hydroxybutane-1,2,4-tricarboxylate 2-oxoglutarate-lyase | 2-Oxoglutarate + H2O + Acetyl-CoA → H+ + CoA + Homocitrate | cytosol | 2.3.3.14 | PCC8801_1776 | -
N-Succinyl-LL-2,6-diaminoheptanedioate amidohydrolase | H2O + N-Succinyl-L-2,6-diaminopimelate ⇌ Succinate + LL-2,6-Diaminopimelate | cytosol | 3.5.1.18 | PCC8801_4368 | -
LL-2,6-Diaminoheptanedioate 2-epimerase | LL-2,6-Diaminopimelate ⇌ meso-2,6-Diaminopimelate | cytosol | 5.1.1.7 | PCC8801_2326 | -
meso-2,6-Diaminoheptanedioate carboxy-lyase | H+ + meso-2,6-Diaminopimelate → CO2 + L-Lysine | cytosol | 4.1.1.20 | PCC8801_0126 | -
UDP-N-acetylmuramoyl-L-alanyl-D-glutamate:meso-2,6- | ATP + meso-2,6-Diaminopimelate + UDP-N-acetylmuramoyl-L-alanyl-D-glutamate → H+ + ADP + Phosphate + UDP-N-acetylmuramoyl-L-alanyl-D-gamma-glutamyl-meso-2-6-diaminopimelate | cytosol | 6.3.2.13 | PCC8801_0277 | -
UDP-N-acetylmuramoyl-L-alanyl-D-glutamyl-meso-2,6- | ATP + Ala-Ala + UDP-N-acetylmuramoyl-L-alanyl-D-gamma-glutamyl-meso-2-6-diaminopimelate → H+ + ADP + Phosphate + UDP-N-acetylmuramoyl-L-alanyl-D-glutamyl-6-carboxy-L-lysyl-D-alanyl- D-alanine | cytosol | 6.3.2.10 | PCC8801_2372 | -

Genes: PCC8801_0126, PCC8801_2326, PCC8801_0277, PCC8801_1680, PCC8801_2372, PCC8801_0494, PCC8801_1776, PCC8801_4368

Subsystem: Lysine biosynthesis